Reaction: L-Asparagine + Hydroxylamine <-> NH3 + L-Aspartylhydroxamate (SABIO-RK)
MetaNetX Reaction: MNXR147344

Saccharomyces cerevisiae: asparaginase (EC 3.5.1.1).
  - Hydroxylamine + L-Asparagine => NH3 + L-Aspartylhydroxamate; pH 5.2, 29 °C; concentration(L-Asparagine) 0.0001 to 0.0018 M, Km(L-Asparagine) 0.00143 M, Vmax 0.00065 mol s^-1 g^-1, concentration(Hydroxylamine) 0.1 M, Vmax/Km(L-Asparagine) 0.000455 mol/(s M
  - Hydroxylamine + L-Asparagine => L-Aspartylhydroxamate + NH3; pH 5.6, 29 °C; Vmax 0.0007917 mol s^-1 g^-1, Vmax/Km(L-Asparagine) 0.0005967 mol/(s M, Km(L-Asparagine) 0.00133 M, concentration(Hydroxylamine) 0.1 M, concentration(L-Asparagine) 0.0001 to 0.0018 M
  - L-Asparagine + Hydroxylamine => NH3 + L-Aspartylhydroxamate; pH 6, 29 °C; concentration(L-Asparagine) 0.0001 to 0.0018 M, concentration(Hydroxylamine) 0.1 M, Vmax 0.001008 mol s^-1 g^-1, Vmax/Km(L-Asparagine) 0.00126 mol/(s M, Km(L-Asparagine) 0.0008 M
  - Hydroxylamine + L-Asparagine => L-Aspartylhydroxamate + NH3; pH 6.4, 29 °C; Km(Hydroxylamine) 0.0073 M, Vmax/Km(L-Asparagine) 0.001933 mol/(s M, concentration(Hydroxylamine) 0.1 M, Km(L-Asparagine) 0.00052 M, Vmax 0.001008 mol s^-1 g^-1, concentration(L-Asparagine) 0.0001 to 0.0018 M
  - Hydroxylamine + L-Asparagine => NH3 + L-Aspartylhydroxamate; pH 6.9, 29 °C; concentration(L-Asparagine) 0.0001 to 0.0018 M, Vmax 0.000825 mol s^-1 g^-1, Vmax/Km(L-Asparagine) 0.002733 mol/(s M, concentration(Hydroxylamine) 0.1 M, Km(L-Asparagine) 0.0003 M
  - L-Asparagine + Hydroxylamine => NH3 + L-Aspartylhydroxamate; pH 7.6, 29 °C; concentration(Hydroxylamine) 0.1 M, Vmax 0.000475 mol s^-1 g^-1, concentration(L-Asparagine) 0.0001 to 0.0018 M, Km(L-Asparagine) 0.00016 M, Vmax/Km(L-Asparagine) 0.002967 mol/(s M
  - L-Asparagine + Hydroxylamine => NH3 + L-Aspartylhydroxamate; pH 8.1, 29 °C; concentration(Hydroxylamine) 0.1 M, Km(L-Asparagine) 0.00011 M, Vmax/Km(L-Asparagine) 0.003033 mol/(s M, Vmax 0.0003333 mol s^-1 g^-1, concentration(L-Asparagine) 0.0001 to 0.0018 M
  - Hydroxylamine + L-Asparagine => NH3 + L-Aspartylhydroxamate; rate law Competitive product inhibition; pH 6.5, 29 °C; concentration(unknown compound) 0.31 mg/ml, concentration(L-Asparagine) 0.005 M, concentration(Hydroxylamine) 0.1 M, Ki(Potassium aspartate) 0.0095 M, concentration(Potassium aspartate) 0.01 to 0.04 M
  - L-Asparagine + Hydroxylamine => NH3 + L-Aspartylhydroxamate; rate law Competitive product inhibition; pH 6.5, 29 °C; Ki(Ammonium acetate) 0.2 M, concentration(Hydroxylamine) 0.05 M, concentration(unknown compound) 0.5 mg/ml, concentration(Ammonium acetate) 0.1 to 0.4 M, concentration(L-Asparagine) 0.005 M